pde1a (ZFIN:ZDB-GENE-090831-2)
GO-CAM causal activity model. Organism: Danio rerio.

Annotated activities:
- pde1a acts causally upstream of or within pronephros development [PMID 24700876]